Organism: not recorded

## Reactions catalysed
Glycolic acid + Oxygen => Glyoxylic acid + Hydrogen peroxide

Enzyme or complex: D-lactate dehydrogenase (Solyc11g045370.1, UniProt K4D8K1)